5 reactions in ModelSEED biochemistry, ordered through shared intermediates.

1. rxn00623 | hydrogen-sulfide:NADP+ oxidoreductase | 3 NADPH + 3 H+ + Sulfite => 3 H2O + 3 NADP + H2S | EC 1.8.1.2, 1.8.2.2
2. rxn17275 | PAPS reductase, thioredoxin-dependent | Adenosine 3-5-bisphosphate + H+ + Sulfite + Ox-Thioredoxin <=> 3-phosphoadenylylsulfate + Red-Thioredoxin | EC 1.8.4.8
3. rxn00361 | ATP:adenylylsulfate 3'-phosphotransferase | ATP + APS <=> ADP + 3-phosphoadenylylsulfate + H+ | EC 2.7.1.25; dG'0 -0.3 +/- 2.1 kcal/mol (dGPredictor)
4. rxn46550 | unnamed reaction | ADP + H+ => ATP + APS | EC 2.7.1.25; dG'0 -462.9 +/- 1.9 kcal/mol (dGPredictor)
5. rxn00379 | ATP:sulfate adenylyltransferase | PPi + APS => ATP + Sulfate + H+ | EC 2.7.7.4; dG'0 -11.3 +/- 0.5 kcal/mol (openTECR)

The MetaCyc pathway above is assimilatory sulfate reduction I.
Classes: Assimilatory Sulfate Reduction; L-methionine De Novo Biosynthesis; L-methionine Biosynthesis; Sulfur Compound Metabolism; Proteinogenic Amino Acid Biosynthesis; Inorganic Nutrient Metabolism; Amino Acid Biosynthesis; Degradation/Utilization/Assimilation
Contained in: superpathway of sulfate assimilation and cysteine biosynthesis; superpathway of sulfur amino acid biosynthesis (Saccharomyces cerevisiae); superpathway of L-methionine biosynthesis (by sulfhydrylation)
Contains: sulfate activation for sulfonation